lazabemide
Rattus norvegicus, Comparative Toxicogenomics Database, MeSH C059303

Lazabemide binds to protein:
- Maob (PMID 9045087)

Lazabemide results in decreased activity of protein:
- Maob (PMID 12818349)
